Regulon: RbsR regulon
Organism: Corynebacterium diphtheriae NCTC 13129
Source: RegPrecise 3
Regulator type: Transcription factor
Regulation mode: repressor
Size: 2 genes in 1 operons
Method: comparative genomics reconstruction; positions are relative to the first gene's start codon
Biological process: Ribose utilization
Effector: Ribose
Regulator family: LacI
Regulator locus tag: DIP0656
Regulog: RbsR - Corynebacteriaceae

Regulated operons:
- rbsR-rbsK. Site: TACGCAAACGTTTGCAGA at -31 (score 6). Genes: rbsR (DIP0656): Transcriptional repressor of ribose utilization, LacI family; rbsK (DIP0655): Ribokinase (EC 2.7.1.15).
